nenestatin biosynthetic gene cluster from Micromonospora echinospora (MIBiG BGC0001693)

Organism: Micromonospora echinospora (NCBI taxon 1877)
Biosynthetic class: PKS
Locus: KY454837.1, positions 3153-68576
Annotation: completeness unknown, quality questionable.

Compounds
nenestatin

Genes, in cluster order
ARD70850.1 (160 aa, + strand): hypothetical protein
ARD70851.1 (276 aa, - strand): ABC transporter
ARD70852.1 (319 aa, - strand): ABC transporter. predicted role: transport
ARD70853.1 (141 aa, - strand): glyoxalase/bleomycin resistance
ARD70854.1 (258 aa, - strand): hypothetical protein. predicted role: biosynthetic, additional; domains Abhydrolase_6
ARD70855.1 (270 aa, - strand): SARP family regulatory protein. predicted role: regulatory
ARD70856.1 (282 aa, + strand): AraC family transcriptional regulator. predicted role: regulatory
ARD70857.1 (464 aa, + strand): NDP-hexose 2,3 dehydratase
ARD70858.1 (221 aa, - strand): hypothetical protein
ARD70859.1 (148 aa, - strand): carboxymuconolactone decarboxylase
ARD70860.1 (284 aa, - strand): Glutamyl hydrolase, amidotransferase
ARD70861.1 (549 aa, + strand): FAD-binding monooxygenase. predicted role: biosynthetic, additional
ARD70862.1 (489 aa, - strand): Protoporphyrinogen oxidase. predicted role: biosynthetic, additional; domains DAO
ARD70863.1 (350 aa, - strand): Nuclease
ARD70864.1 (493 aa, - strand): FAD-binding monooxygenase. predicted role: biosynthetic, additional
ARD70865.1 (486 aa, - strand): FAD-binding monooxygenase. predicted role: biosynthetic, additional
ARD70866.1 (242 aa, + strand): Short-chain dehydrogenase/reductase. predicted role: biosynthetic, additional; domain order PKS_KR
ARD70867.1 (281 aa, + strand): NmrA family protein. predicted role: other
ARD70868.1 (205 aa, - strand): DSBA oxidoreductase
ARD70869.1 (109 aa, - strand): Polyketide synthesis, cyclase. predicted role: biosynthetic, additional
ARD70870.1 (261 aa, - strand): Polyketide synthesis, ketoreductase. predicted role: biosynthetic, additional; domain order PKS_KR
ARD70871.1 (345 aa, + strand): O-methyltransferase. predicted role: biosynthetic, additional
ARD70872.1 (503 aa, + strand): FAD-binding monooxygenase. predicted role: biosynthetic, additional
ARD70873.1 (319 aa, + strand): cyclase. predicted role: biosynthetic, additional; domain order Polyketide_cyc2 - Polyketide_cyc2
ARD70874.1 (478 aa, + strand): FAD-binding monooxygenase. predicted role: biosynthetic, additional
ARD70875.1 (492 aa, + strand): FAD-binding monooxygenase. predicted role: biosynthetic, additional
ARD70876.1 (247 aa, + strand): anthrone oxidase
ARD70877.1 (627 aa, - strand): hypothetical protein
ARD70878.1 (118 aa, - strand): 4Fe-4S ferredoxin
ARD70879.1 (264 aa, - strand): hypothetical protein
ARD70880.1 (497 aa, - strand): glutamine synthase
ARD70881.1 (472 aa, - strand): amidase. predicted role: biosynthetic, additional
ARD70882.1 (428 aa, + strand): adenylosuccinate lyase. predicted role: biosynthetic, additional
ARD70883.1 (133 aa, + strand): N-acetyltransferase
ARD70884.1 (588 aa, - strand): ABC transporter. predicted role: transport
ARD70885.1 (109 aa, - strand): Rieske (2Fe-2S) domain protein
ARD70886.1 (136 aa, + strand): glyoxalase
ARD70887.1 (266 aa, + strand): glyoxalase
ARD70888.1 (516 aa, - strand): secreted peptidase. predicted role: biosynthetic, additional; domains PF00561
ARD70889.1 (373 aa, - strand): glycosyltransferase. predicted role: biosynthetic, additional; domains MGT
ARD70890.1 (339 aa, - strand): O-methyltransferase. predicted role: biosynthetic, additional
ARD70891.1 (310 aa, + strand): N-methyltransferase
ARD70892.1 (333 aa, + strand): NAD-dependent epimerase/dehydratase. predicted role: biosynthetic, additional; domains RmlD_sub_bind
ARD70893.1 (241 aa, + strand): methyltransferase. predicted role: biosynthetic, additional
ARD70894.1 (369 aa, + strand): aminotransferase. predicted role: biosynthetic, additional; domain order Aminotran_5
ARD70895.1 (203 aa, + strand): NDP-4-keto-6-deoxyhexose 3,5-epimerase. predicted role: biosynthetic, additional; domains dTDP_sugar_isom
ARD70896.1 (331 aa, + strand): NDP-hexose-3-ketoreductase. predicted role: biosynthetic, additional
ARD70897.1 (238 aa, - strand): hypothetical protein
ARD70898.1 (350 aa, - strand): glycosyltransferase. predicted role: biosynthetic, additional; domains MGT
ARD70899.1 (406 aa, - strand): deoxysugar aminotransferase. predicted role: biosynthetic, additional; domains DegT_DnrJ_EryC1
ARD70900.1 (357 aa, + strand): dTDP-glucose 4,6-dehydratase. predicted role: biosynthetic, additional; domain order NAD_binding_4
ARD70901.1 (423 aa, + strand): beta-ketoacyl synthase. predicted role: biosynthetic; domain order PKS_KS(Iterative-KS)
ARD70902.1 (432 aa, + strand): chain length factor. predicted role: biosynthetic; domain order PKS_KS(Iterative-KS)
ARD70903.1 (84 aa, + strand): acyl carrier protein. predicted role: biosynthetic, additional; domain order ACP
ARD70904.1 (345 aa, + strand): acyltransferase. predicted role: biosynthetic, additional; domain order PKS_AT
ARD70905.1 (325 aa, + strand): acyltransferase/decarboxylase
ARD70906.1 (109 aa, - strand): acyl carrier protein. predicted role: biosynthetic, additional; domain order ACP
ARD70907.1 (151 aa, + strand): transcriptional regulator. predicted role: regulatory
ARD70908.1 (474 aa, + strand): propionyl-CoA carboxylase subunit beta. predicted role: biosynthetic, additional
ARD70909.1 (290 aa, + strand): dTDP-1-glucose synthase. predicted role: biosynthetic, additional; domains NTP_transf_3

References: url:https://doi.org/10.1016/j.tet.2017.03.054